# mycinamicin VI 2''-O-methyltransferase
EC 2.1.1.238
Class: Transferases > Transferring one-carbon groups > Methyltransferases
Systematic name: S-adenosyl-L-methionine:mycinamicin VI 2''-O-methyltransferase
Also called: MycE

Reaction
- S-adenosyl-L-methionine + mycinamicin VI = S-adenosyl-L-homocysteine + mycinamicin III

Reactions in KEGG
- Mycinamicin VI + S-Adenosyl-L-methionine <=> Mycinamicin III + S-Adenosyl-L-homocysteine (R09822)

Substrates
- S-adenosyl-L-methionine; mycinamicin VI

Products
- S-adenosyl-L-homocysteine; mycinamicin III

Pathways
- Biosynthesis of 12-, 14- and 16-membered macrolides (map00522)
- Metabolic pathways (map01100)
- Biosynthesis of secondary metabolites (map01110)

Comment
- The enzyme is involved in the biosynthesis of mycinamicin macrolide antibiotics. Requires Mg2+ for optimal activity.

Orthologs
- mycinamicin VI 2''-O-methyltransferase (mycE, K21540)

History
- EC 2.1.1.238 created 2011

References
- Li S et al. Functional analysis of MycE and MycF, two O-methyltransferases involved in the biosynthesis of mycinamicin macrolide antibiotics. Chembiochem 10:1297-301 (2009) PMID:19415708
